One subsystem of Published model iRS1597, a genome-scale metabolic model of Arabidopsis thaliana: 3 reactions and 2 genes.
The model file names no subsystems; reactions are grouped by the subsystem or pathway that their identifiers have in BiGG, VMH, KEGG or MetaCyc, so a group may be only a fragment of its pathway.

1. 3-phosphonopyruvate carboxy-lyase
   H+ + 3-Phosphonopyruvate → CO2 + Phosphonoacetaldehyde  (cytoplasm)

2. CTP:ethanolamine-phosphate cytidylyltransferase
   CTP + 2-Aminoethylphosphonate → Diphosphate + CMP-2-aminoethylphosphonate  (cytoplasm)
   Genes: PECT1

3. CMP-2-aminoethylphosphonate:1,2-diacylglycerol
   Diacylglycerol + CMP-2-aminoethylphosphonate → CMP + H+ + Diacylglyceryl-2-aminoethylphosphonate  (cytoplasm)
   Genes: AAPT1

Genes: PECT1, AAPT1

Subsystem: Phosphonate and phosphinate metabolism